Organism: Sorghum bicolor (Sorghum) (Sorghum vulgare)

Sub-pathway: zymosterol from lanosterol
Step 1 of 6: Obtusifoliol 14-alpha demethylase, gene CYP51, UniProt P93846, EC 1.14.14.154
  a 14alpha-methyl steroid + 3 reduced [NADPH--hemoprotein reductase] + 3 O2 = a Delta(14) steroid + formate + 3 oxidized [NADPH--hemoprotein reductase] + 4 H2O + 4 H(+) [RHEA:54028]
  Cofactors: heme
  Location: Membrane; Single-pass membrane protein

Pathway: zymosterol biosynthesis (steroid biosynthesis) in Sorghum bicolor (Sorghum) (Sorghum vulgare).
